Signaling pathways coupled to the M4 mAChR
Fine Tuning Muscarinic Acetylcholine Receptor Signaling Through Allostery and Bias. Emma T. van der Westhuizen, et al. Front Pharmacol. 2020;11:606656. PMC7878563, F6

Signaling pathways coupled to the M4 mAChR. Upon activation, the M4 mAChR is principally coupled to Gαi/o proteins that inhibit adenylate cyclase (AC) to decrease cytosolic cyclic adenosine monophosphate (cAMP) levels. The M4 mAChR also couples to Gαs proteins, when activated by high (100 μM) concentrations of agonists. Gαs directly activates adenylate cyclase to convert cytosolic adenosine triphosphate (ATP) to cAMP, a second messenger that can activate protein kinase A (PKA) and exchange protein directly activated by cAMP (EPAC). PKA phosphorylates and activates cAMP response element binding protein (CREB), which increases gene transcription from cAMP response elements (CRE). Phospholipase A (PLA)2 is activated by the M4 mAChR via a mechanism involving Gαi/o and protein kinase C (PKC). PLA2 increases intracellular arachidonic acid (AA) levels, which promotes amyloid precursor protein (APP) release, amyloid-β (Aβ) plaque formation and Tau protein hyperphosphorylation in Alzheimer's disease. Phosphoinositol 3-kinase (PI3K) is activated by Gβγ-subunits, and PI3K activates protein kinase B (Akt), which in turn inhibits glycogen synthase kinase (GSK) 3β affecting the production of toxic Aβ plaques and Tau hyperphosphorylation. Receptor for activated C-kinase (RACK) one is recruited to the M4 mAChR and scaffolds PKC, which may be involved in Aβ plaque formation and Tau hyperphosphorylation. Gα15 coupling links M4 mAChR activation with increases in intracellular IP3 levels and related signaling responses. The M4 mAChR is phosphorylated by GRK2 and recruits β-arrestin to terminate G protein-mediated signaling events. M4 mAChR cell surface expression levels are regulated by internalization, either by recruitment of β-arrestins and internalization via clathrin-coated pits or by caveolin-dependent mechanisms. Dashed arrows indicate pathways requiring further work to characterise the signaling proteins involved in the pathway. Solid arrows represent experimentally determined interactions. Proteins that are disrupted in Alzheimer's disease are colored in purple, those disrupted in schizophrenia are colored in blue and those disrupted in both diseases are colored in green.

Automatic matches of the figure's words to Homo sapiens gene names (unchecked): GRK2, RACK1, GSK3B
